Curated lipid reactions of one Homo sapiens enzyme (SwissLipids):

1. all-trans-retinal + NADPH + H(+) => all-trans-retinol + NADP(+) (RHEA:25035)

Name of this entry: RDH13 (Retinol dehydrogenase 13, Q8NBN7), Homo sapiens.